LPS lipid A biosynthesis in Brucella melitensis biotype 1 (strain ATCC 23456 / CCUG 17765 / NCTC 10094 / 16M)

Class: Bacterial outer membrane biogenesis

Member: Bifunctional protein GlmU, gene glmU (BMEII0684), UniProt Q8YC48, EC 2.7.7.23, 2.3.1.157
  alpha-D-glucosamine 1-phosphate + acetyl-CoA = N-acetyl-alpha-D-glucosamine 1-phosphate + CoA + H(+) [RHEA:13725]
  N-acetyl-alpha-D-glucosamine 1-phosphate + UTP + H(+) = UDP-N-acetyl-alpha-D-glucosamine + diphosphate [RHEA:13509]
  Cofactors: Mg(2+)
  Location: Cytoplasm
  Evidence for the pathway: by sequence model
Member: UDP-3-O-acylglucosamine N-acyltransferase, gene lpxD (BMEI0831), UniProt P0A3P4, EC 2.3.1.191
  a UDP-3-O-[(3R)-3-hydroxyacyl]-alpha-D-glucosamine + a (3R)-hydroxyacyl-[ACP] = a UDP-2-N,3-O-bis[(3R)-3-hydroxyacyl]-alpha-D-glucosamine + holo-[ACP] + H(+) [RHEA:53836]
  Function: Catalyzes the N-acylation of UDP-3-O-acylglucosamine using 3-hydroxyacyl-ACP as the acyl donor. Is involved in the biosynthesis of lipid A, a phosphorylated glycolipid that anchors the lipopolysaccharide to the outer membrane of the cell.
  Evidence for the pathway: by sequence model
